# F-box and WD-40 domain protein 7
KEGG ortholog K10260
Symbol: FBXW7, SEL10

Pathways:
* Ubiquitin mediated proteolysis (map04120)

Diseases:
* Developmental delay with neuropsychiatric disorders (H02685)

Functional classification:
* KEGG Orthology (KO) > Brite Hierarchies > Protein families: genetic information processing > Membrane trafficking
* KEGG Orthology (KO) > Brite Hierarchies > Protein families: genetic information processing > Ubiquitin system
* Membrane trafficking > Autophagy > Mitophagy > Other mitophagy associated  proteins
* Ubiquitin system > Ubiquitin ligases (E3) > Multi subunit type E3 > SCF complex > Target recognizing subunit (F-box)

Genes in model organisms:
* Homo sapiens (human): FBXW7
* Mus musculus (house mouse): Fbxw7
* Drosophila melanogaster (fruit fly): ago
* Caenorhabditis elegans (nematode): sel-10
* Rattus norvegicus (rat): Fbxw7
* Danio rerio (zebrafish): fbxw7

References:
* Kanei-Ishii C et al. Fbxw7 acts as an E3 ubiquitin ligase that targets c-Myb for nemo-like kinase (NLK)-induced degradation. J Biol Chem 283:30540-8 (2008) doi:10.1074/jbc.M804340200
* Inuzuka H et al. SCFFBW7 regulates cellular apoptosis by targeting MCL1 for ubiquitylation and destruction. Nature 471:104-9 (2011) doi:10.1038/nature09732
* Strohmaier H et al. Human F-box protein hCdc4 targets cyclin E for proteolysis and is mutated in a breast cancer cell line. Nature 413:316-22 (2001) doi:10.1038/35095076
